Organism: Homo sapiens

Complexes listed under this subunit:
1. UBE2C, [this subunit] [PDB; PDB:4yii]

Subunit: ANAPC2